Curated chemical-gene interactions, Comparative Toxicogenomics Database
Organism: Oryctolagus cuniculus

Effects on cell and tissue processes:
- the compound results in decreased ATP-dependent activity, in Muscles, Sarcoplasmic Reticulum (PMID 6176243)
- the compound affects calcium ion homeostasis, in Muscles, Sarcoplasmic Reticulum (PMID 6176243)
- [the compound affects calcium ion homeostasis] which results in decreased transport of Calcium, in Muscles, Sarcoplasmic Reticulum (PMID 6176243)

Compound: Erythrosine (MeSH D004923)
